Fission Yeast-based Platform for Phosphodiesterase Inhibitor HTSs and Analyses of Phosphodiesterase Activity
A Fission Yeast-based Platform for Phosphodiesterase Inhibitor HTSs and Analyses of Phosphodiesterase Activity. Didem Demirbas, et al. Handb Exp Pharmacol. ;(204):135-149. PMC4417485, Fig. 1

The S. pombe glucose/cAMP signaling pathway presented using the ProteinLounge Pathway Builder Tool.

Text mining of the figure suggests these Homo sapiens genes: GIT2, GIT1, FBP1
